RHEA:60644: androsterone + 3'-phosphoadenylyl sulfate = androsterone 3alpha-sulfate + adenosine 3',5'-bisphosphate + H(+)

Left side:
- androsterone: CHEBI:16032; formula C19H30O2, charge 0; SMILES C[C@]12CC[C@@H](O)C[C@@H]1CC[C@@H]1[C@@H]2CC[C@]2(C)C(=O)CC[C@@H]12
- 3'-phosphoadenylyl sulfate [3'-phosphonato-5'-adenylyl sulfate(4−)]: CHEBI:58339; formula C10H11N5O13P2S, charge -4; SMILES Nc1ncnc2c1ncn2[C@@H]1O[C@H](COP(=O)([O-])OS(=O)(=O)[O-])[C@@H](OP(=O)([O-])[O-])[C@H]1O
Right side:
- androsterone 3alpha-sulfate [androsterone sulfate(1−)]: CHEBI:133003; formula C19H29O5S, charge -1; SMILES C[C@]12CC[C@@H](OS(=O)(=O)[O-])C[C@@H]1CC[C@@H]1[C@@H]2CC[C@]2(C)C(=O)CC[C@@H]12
- adenosine 3',5'-bisphosphate [adenosine 3',5'-bismonophosphate(4−)]: CHEBI:58343; formula C10H11N5O10P2, charge -4; SMILES Nc1ncnc2c1ncn2[C@@H]1O[C@H](COP(=O)([O-])[O-])[C@@H](OP(=O)([O-])[O-])[C@H]1O
- H(+) [hydron]: CHEBI:15378; formula H, charge 1; SMILES [H+]
Reaction SMILES (left to right): [H][C@@]12CC[C@]3([H])[C@]([H])(CC[C@]4(C)C(=O)CC[C@@]34[H])[C@@]1(C)CC[C@@H](O)C2.NC1=NC=NC2=C1N=CN2[C@@H]1O[C@H](COP(=O)([O-])OS(=O)(=O)[O-])[C@@H](OP(=O)([O-])[O-])[C@H]1O>>[H][C@@]12CC[C@]3([H])[C@]([H])(CC[C@]4(C)C(=O)CC[C@@]34[H])[C@@]1(C)CC[C@@H](OS(=O)(=O)[O-])C2.NC1=NC=NC2=C1N=CN2[C@@H]1O[C@H](COP(=O)([O-])[O-])[C@@H](OP(=O)([O-])[O-])[C@H]1O.[H+]
Status: approved, chemically balanced.
Cross-references: MetaCyc RXN-20216

Enzymes curated in Swiss-Prot (4 proteins, 4 organisms):
- Homo sapiens (Human): SULT2A1, Sulfotransferase 2A1 (Q06520; physiological direction left-to-right; experimental; PMID:14573603, PMID:18042734)
- Macaca fascicularis (Crab-eating macaque) (Cynomolgus monkey): SULT2A1, Sulfotransferase 2A1 (P52842; physiological direction left-to-right; by similarity)
- Mus musculus (Mouse): Sult2a1, Sulfotransferase 2A1 (P52843; physiological direction left-to-right; by similarity)
- Rattus norvegicus (Rat): Sult2a1, Sulfotransferase 2A1 (P15709; physiological direction left-to-right; by similarity)

Literature: PMID:14573603
